iSynCJ816: Phylloquinone biosynthesis
Organism: Synechocystis sp. PCC 6803
1 reaction and 1 gene.
The model file names no subsystems; reactions are grouped by the subsystem or pathway that their identifiers have in BiGG, VMH, KEGG or MetaCyc, so a group may be only a fragment of its pathway.

reaction | equation | compartment | EC | gene rule | PMID
DMTPHT: Demethylphylloquinone methyltransferase | S-Adenosyl-L-methionine + Demethylphylloquinone → S-Adenosyl-L-homocysteine + H+ + Phylloquinone | cytosol | 2.1.1.163 | SGL_RS03195 | -